CDP-DiacylglycerolHpspecific (cpd16108) in ModelSEED biochemistry

BiGG cdpdag_HP

Formed in:
- CTP + H+ + PhosphatidicacidHpspecific <=> PPi + CDP-DiacylglycerolHpspecific (rxn10992, EC 2.7.7.41)
Consumed in:
- Glycerol-3-phosphate + CDP-DiacylglycerolHpspecific <=> CMP + H+ + PhosphatidylglycerolphosphateHpspecific (rxn10949, EC 2.7.8.5)
- H2O + CDP-DiacylglycerolHpspecific <=> CMP + 2 H+ + PhosphatidicacidHpspecific (rxn10964, EC 3.6.1.26)
- L-Serine + CDP-DiacylglycerolHpspecific <=> CMP + H+ + PhosphatidylserineHpspecific (rxn11002, EC 2.7.8.8)